MNXR97087: 1,2-diacyl-sn-glycerol acylhydrolase (18:1(11Z)/18:1(9Z))

Reaction: (9Z)-octadecenoate (MNXM1364393) + 1-monoacylglycerol (18:1(11Z)) (MNXM147359) = 1,2-Diacyl-sn-glycerol (1-(11Z)-octadecenoyl,2-(9Z)-octadecenoyl, 18:1(11Z)/18:1(9Z)) (MNXM145566) + H2O (WATER)
Not balanced or not checked.
Compounds:
- (9Z)-octadecenoate (MNXM1364393; chebi:30823), C18H33O2, charge -1, SMILES CCCCCCCC/C=C\CCCCCCCC(=O)[O-]
- 1-monoacylglycerol (18:1(11Z)) (MNXM147359; biggM:mag18111Z)
- 1,2-Diacyl-sn-glycerol (1-(11Z)-octadecenoyl,2-(9Z)-octadecenoyl, 18:1(11Z)/18:1(9Z)) (MNXM145566; biggM:12dgr18111Z1819Z)
- H2O (WATER; mnx:WATER), H2O, charge 0, SMILES [H]O[H]

The same reaction in each source database:
- BiGG DAGAH18111Z1819Z (1,2-diacyl-sn-glycerol acylhydrolase (18:1(11Z)/18:1(9Z))): H+ + 1-monoacylglycerol (18:1(11Z)) + Octadecenoate (18:1(9Z)) = H2O H2O + 1,2-Diacyl-sn-glycerol (1-(11Z)-octadecenoyl,2-(9Z)-octadecenoyl, 18:1(11Z)/18:1(9Z))
- ModelSEED rxn34873 (1,2-diacyl-sn-glycerol acylhydrolase (18:1(11Z)/18:1(9Z)); R_DAGAH18111Z1819Z): H2O + 1,2-Diacyl-sn-glycerol (1-(11Z)-octadecenoyl,2-(9Z)-octadecenoyl, 18:1(11Z)/18:1(9Z)) = H+ + 1-monoacylglycerol (18:1(11Z)) + octadecenoate (18:1(9Z))
